Target: WDR59
Organism: Homo sapiens
Identifier: Q6PJI9
Protein name: GATOR2 complex protein WDR59

Regulation collected from pathway and interaction resources:
- BIRC6+RPS27A complex activates WDR59 [SIGNOR; PMID 34199813]
- BIRC6+UBA52 complex activates WDR59 [SIGNOR; PMID 34199813]
- BIRC6+UBB complex activates WDR59 [SIGNOR; PMID 34199813]
- BIRC6+UBC complex activates WDR59 [SIGNOR; PMID 34199813]
- RPS27A+UBE2A complex activates WDR59 [SIGNOR; PMID 34199813]
- RPS27A+UBE2B complex activates WDR59 [SIGNOR; PMID 34199813]
- RPS27A+UBE2C complex activates WDR59 [SIGNOR; PMID 34199813]
- RPS27A+UBE2D1 complex activates WDR59 [SIGNOR; PMID 34199813]
- RPS27A+UBE2D2 complex activates WDR59 [SIGNOR; PMID 34199813]
- RPS27A+UBE2D3 complex activates WDR59 [SIGNOR; PMID 34199813]
- RPS27A+UBE2D4 complex activates WDR59 [SIGNOR; PMID 34199813]
- RPS27A+UBE2E1 complex activates WDR59 [SIGNOR; PMID 34199813]
- RPS27A+UBE2E2 complex activates WDR59 [SIGNOR; PMID 34199813]
- RPS27A+UBE2E3 complex activates WDR59 [SIGNOR; PMID 34199813]
- RPS27A+UBE2G1 complex activates WDR59 [SIGNOR; PMID 34199813]
- RPS27A+UBE2G2 complex activates WDR59 [SIGNOR; PMID 34199813]
- RPS27A+UBE2H complex activates WDR59 [SIGNOR; PMID 34199813]
- RPS27A+UBE2I complex activates WDR59 [SIGNOR; PMID 34199813]
- RPS27A+UBE2J1 complex activates WDR59 [SIGNOR; PMID 34199813]
- RPS27A+UBE2J2 complex activates WDR59 [SIGNOR; PMID 34199813]
- RPS27A+UBE2K complex activates WDR59 [SIGNOR; PMID 34199813]
- RPS27A+UBE2L3 complex activates WDR59 [SIGNOR; PMID 34199813]
- RPS27A+UBE2L5 complex activates WDR59 [SIGNOR; PMID 34199813]
- RPS27A+UBE2L6 complex activates WDR59 [SIGNOR; PMID 34199813]
- RPS27A+UBE2M complex activates WDR59 [SIGNOR; PMID 34199813]
- RPS27A+UBE2N complex activates WDR59 [SIGNOR; PMID 34199813]
- RPS27A+UBE2NL complex activates WDR59 [SIGNOR; PMID 34199813]
- RPS27A+UBE2Q1 complex activates WDR59 [SIGNOR; PMID 34199813]
- RPS27A+UBE2Q2 complex activates WDR59 [SIGNOR; PMID 34199813]
- RPS27A+UBE2R2 complex activates WDR59 [SIGNOR; PMID 34199813]
- RPS27A+UBE2S complex activates WDR59 [SIGNOR; PMID 34199813]
- RPS27A+UBE2T complex activates WDR59 [SIGNOR; PMID 34199813]
- RPS27A+UBE2U complex activates WDR59 [SIGNOR; PMID 34199813]
- RPS27A+UBE2V1 complex activates WDR59 [SIGNOR; PMID 34199813]
- RPS27A+UBE2V2 complex activates WDR59 [SIGNOR; PMID 34199813]
- RPS27A+UBE2W complex activates WDR59 [SIGNOR; PMID 34199813]
- RPS27A+UBE2Z complex activates WDR59 [SIGNOR; PMID 34199813]
- UBA52+UBE2A complex activates WDR59 [SIGNOR; PMID 34199813]
- UBA52+UBE2B complex activates WDR59 [SIGNOR; PMID 34199813]
- UBA52+UBE2C complex activates WDR59 [SIGNOR; PMID 34199813]
- UBA52+UBE2D1 complex activates WDR59 [SIGNOR; PMID 34199813]
- UBA52+UBE2D2 complex activates WDR59 [SIGNOR; PMID 34199813]
- UBA52+UBE2D3 complex activates WDR59 [SIGNOR; PMID 34199813]
- UBA52+UBE2D4 complex activates WDR59 [SIGNOR; PMID 34199813]
- UBA52+UBE2E1 complex activates WDR59 [SIGNOR; PMID 34199813]
- UBA52+UBE2E2 complex activates WDR59 [SIGNOR; PMID 34199813]
- UBA52+UBE2E3 complex activates WDR59 [SIGNOR; PMID 34199813]
- UBA52+UBE2G1 complex activates WDR59 [SIGNOR; PMID 34199813]
- UBA52+UBE2G2 complex activates WDR59 [SIGNOR; PMID 34199813]
- UBA52+UBE2H complex activates WDR59 [SIGNOR; PMID 34199813]
- UBA52+UBE2I complex activates WDR59 [SIGNOR; PMID 34199813]
- UBA52+UBE2J1 complex activates WDR59 [SIGNOR; PMID 34199813]
- UBA52+UBE2J2 complex activates WDR59 [SIGNOR; PMID 34199813]
- UBA52+UBE2K complex activates WDR59 [SIGNOR; PMID 34199813]
- UBA52+UBE2L3 complex activates WDR59 [SIGNOR; PMID 34199813]
- UBA52+UBE2L5 complex activates WDR59 [SIGNOR; PMID 34199813]
- UBA52+UBE2L6 complex activates WDR59 [SIGNOR; PMID 34199813]
- UBA52+UBE2M complex activates WDR59 [SIGNOR; PMID 34199813]
- UBA52+UBE2N complex activates WDR59 [SIGNOR; PMID 34199813]
- UBA52+UBE2NL complex activates WDR59 [SIGNOR; PMID 34199813]
- UBA52+UBE2Q1 complex activates WDR59 [SIGNOR; PMID 34199813]
- UBA52+UBE2Q2 complex activates WDR59 [SIGNOR; PMID 34199813]
- UBA52+UBE2R2 complex activates WDR59 [SIGNOR; PMID 34199813]
- UBA52+UBE2S complex activates WDR59 [SIGNOR; PMID 34199813]
- UBA52+UBE2T complex activates WDR59 [SIGNOR; PMID 34199813]
- UBA52+UBE2U complex activates WDR59 [SIGNOR; PMID 34199813]
- UBA52+UBE2V1 complex activates WDR59 [SIGNOR; PMID 34199813]
- UBA52+UBE2V2 complex activates WDR59 [SIGNOR; PMID 34199813]
- UBA52+UBE2W complex activates WDR59 [SIGNOR; PMID 34199813]
- UBA52+UBE2Z complex activates WDR59 [SIGNOR; PMID 34199813]
- UBB+UBE2A complex activates WDR59 [SIGNOR; PMID 34199813]
- UBB+UBE2B complex activates WDR59 [SIGNOR; PMID 34199813]
- UBB+UBE2C complex activates WDR59 [SIGNOR; PMID 34199813]
- UBB+UBE2D1 complex activates WDR59 [SIGNOR; PMID 34199813]
- UBB+UBE2D2 complex activates WDR59 [SIGNOR; PMID 34199813]
- UBB+UBE2D3 complex activates WDR59 [SIGNOR; PMID 34199813]
- UBB+UBE2D4 complex activates WDR59 [SIGNOR; PMID 34199813]
- UBB+UBE2E1 complex activates WDR59 [SIGNOR; PMID 34199813]
- UBB+UBE2E2 complex activates WDR59 [SIGNOR; PMID 34199813]
- UBB+UBE2E3 complex activates WDR59 [SIGNOR; PMID 34199813]
- UBB+UBE2G1 complex activates WDR59 [SIGNOR; PMID 34199813]
- UBB+UBE2G2 complex activates WDR59 [SIGNOR; PMID 34199813]
- UBB+UBE2H complex activates WDR59 [SIGNOR; PMID 34199813]
- UBB+UBE2I complex activates WDR59 [SIGNOR; PMID 34199813]
- UBB+UBE2J1 complex activates WDR59 [SIGNOR; PMID 34199813]
- UBB+UBE2J2 complex activates WDR59 [SIGNOR; PMID 34199813]
- UBB+UBE2K complex activates WDR59 [SIGNOR; PMID 34199813]
- UBB+UBE2L3 complex activates WDR59 [SIGNOR; PMID 34199813]
- UBB+UBE2L5 complex activates WDR59 [SIGNOR; PMID 34199813]
- UBB+UBE2L6 complex activates WDR59 [SIGNOR; PMID 34199813]
- UBB+UBE2M complex activates WDR59 [SIGNOR; PMID 34199813]
- UBB+UBE2N complex activates WDR59 [SIGNOR; PMID 34199813]
- UBB+UBE2NL complex activates WDR59 [SIGNOR; PMID 34199813]
- UBB+UBE2Q1 complex activates WDR59 [SIGNOR; PMID 34199813]
- UBB+UBE2Q2 complex activates WDR59 [SIGNOR; PMID 34199813]
- UBB+UBE2R2 complex activates WDR59 [SIGNOR; PMID 34199813]
- UBB+UBE2S complex activates WDR59 [SIGNOR; PMID 34199813]
- UBB+UBE2T complex activates WDR59 [SIGNOR; PMID 34199813]
- UBB+UBE2U complex activates WDR59 [SIGNOR; PMID 34199813]
- UBB+UBE2V1 complex activates WDR59 [SIGNOR; PMID 34199813]
- UBB+UBE2V2 complex activates WDR59 [SIGNOR; PMID 34199813]
- UBB+UBE2W complex activates WDR59 [SIGNOR; PMID 34199813]
- UBB+UBE2Z complex activates WDR59 [SIGNOR; PMID 34199813]
- UBC+UBE2A complex activates WDR59 [SIGNOR; PMID 34199813]
- UBC+UBE2B complex activates WDR59 [SIGNOR; PMID 34199813]
- UBC+UBE2C complex activates WDR59 [SIGNOR; PMID 34199813]
- UBC+UBE2D1 complex activates WDR59 [SIGNOR; PMID 34199813]
- UBC+UBE2D2 complex activates WDR59 [SIGNOR; PMID 34199813]
- UBC+UBE2D3 complex activates WDR59 [SIGNOR; PMID 34199813]
- UBC+UBE2D4 complex activates WDR59 [SIGNOR; PMID 34199813]
- UBC+UBE2E1 complex activates WDR59 [SIGNOR; PMID 34199813]
- UBC+UBE2E2 complex activates WDR59 [SIGNOR; PMID 34199813]
- UBC+UBE2E3 complex activates WDR59 [SIGNOR; PMID 34199813]
- UBC+UBE2G1 complex activates WDR59 [SIGNOR; PMID 34199813]
- UBC+UBE2G2 complex activates WDR59 [SIGNOR; PMID 34199813]
- UBC+UBE2H complex activates WDR59 [SIGNOR; PMID 34199813]
- UBC+UBE2I complex activates WDR59 [SIGNOR; PMID 34199813]
- UBC+UBE2J1 complex activates WDR59 [SIGNOR; PMID 34199813]
- UBC+UBE2J2 complex activates WDR59 [SIGNOR; PMID 34199813]
- UBC+UBE2K complex activates WDR59 [SIGNOR; PMID 34199813]
- UBC+UBE2L3 complex activates WDR59 [SIGNOR; PMID 34199813]
- UBC+UBE2L5 complex activates WDR59 [SIGNOR; PMID 34199813]
- UBC+UBE2L6 complex activates WDR59 [SIGNOR; PMID 34199813]
- UBC+UBE2M complex activates WDR59 [SIGNOR; PMID 34199813]
- UBC+UBE2N complex activates WDR59 [SIGNOR; PMID 34199813]
- UBC+UBE2NL complex activates WDR59 [SIGNOR; PMID 34199813]
- UBC+UBE2Q1 complex activates WDR59 [SIGNOR; PMID 34199813]
- UBC+UBE2Q2 complex activates WDR59 [SIGNOR; PMID 34199813]
- UBC+UBE2R2 complex activates WDR59 [SIGNOR; PMID 34199813]
- UBC+UBE2S complex activates WDR59 [SIGNOR; PMID 34199813]
- UBC+UBE2T complex activates WDR59 [SIGNOR; PMID 34199813]
- UBC+UBE2U complex activates WDR59 [SIGNOR; PMID 34199813]
- UBC+UBE2V1 complex activates WDR59 [SIGNOR; PMID 34199813]
- UBC+UBE2V2 complex activates WDR59 [SIGNOR; PMID 34199813]
- UBC+UBE2W complex activates WDR59 [SIGNOR; PMID 34199813]
- UBC+UBE2Z complex activates WDR59 [SIGNOR; PMID 34199813]
- AR (Androgen receptor) regulates transcription of WDR59 [HTRIdb; PMID 20610535]
- STAT6 (Signal transducer and activator of transcription 6) regulates transcription of WDR59 [PAZAR; PMID 21828071]
- Binding partners, no direction known: CASTOR1 [HINT, IntAct; PMID 26972053, 33961781]; WDR24 [HINT, IntAct; PMID 25263562, 28199315, 35831510]

Intercellular roles and location: intracellular